mstna (ZFIN:ZDB-GENE-050208-735)
Organism: Danio rerio
Type: Gene Ontology causal activity model

Annotated activities:
- mstna acts causally upstream of or within immune response [mutant phenotype: PMID 29175471]